Relations of Homo sapiens FXYD2 in Comparative Toxicogenomics Database, through Pathway Commons

FXYD2 is affected by 2,3,7,8-tetrachlorodibenzodioxine [PMID 20106945, 21215274, 21632981, 34747641]; Aflatoxin B2 alpha [PMID 30157460]; Arsenic [PMID 18414638]; Ca ++ [PMID 11533133]; Manganese [PMID 17175027]; Resveratrol [PMID 23557933]; aflatoxin B1 [PMID 20106945, 21632981, 21641981]; aristolochic acid A [PMID 33212167]; barium(0) [PMID 11533133]; benzene [PMID 33064461]; benzo[a]pyrene [PMID 20106945, 21632981, 21871943, 22316170, 27901495]; bisphenol A [PMID 30903817]; cisplatin [PMID 27392435]; copper(II) chloride [PMID 17211630]; cyclosporin A [PMID 24907557]; dicrotophos [PMID 28302478]; ethylparaben [PMID 37690743]; leflunomide [PMID 28988120]; manganese(II) chloride [PMID 17175027]; methyl methanesulfonate [PMID 23649840]; paracetamol [PMID 22230336]; propanal [PMID 26079696]; quercetin [PMID 21632981]; silicon dioxide [PMID 25895662]; sodium arsenite [PMID 28589171, 29301061, 37682722].
FXYD2 is affected by valproic acid [PMID 29154799]; zoledronic acid [PMID 24714768].